Pathway: tetrahydrofolate interconversion
Organism: Flavobacterium johnsoniae (strain ATCC 17061 / DSM 2064 / JCM 8514 / BCRC 14874 / CCUG 350202 / NBRC 14942 / NCIMB 11054 / UW101) (Cytophaga johnsonae)

Class: One-carbon metabolism

Member: Bifunctional protein FolD, gene folD (Fjoh_0243), UniProt A5FNE3, EC 1.5.1.5, 3.5.4.9
  (6R)-5,10-methylene-5,6,7,8-tetrahydrofolate + NADP(+) = (6R)-5,10-methenyltetrahydrofolate + NADPH [RHEA:22812]
  (6R)-5,10-methenyltetrahydrofolate + H2O = (6R)-10-formyltetrahydrofolate + H(+) [RHEA:23700]
  Function: Catalyzes the oxidation of 5,10-methylenetetrahydrofolate to 5,10-methenyltetrahydrofolate and then the hydrolysis of 5,10-methenyltetrahydrofolate to 10-formyltetrahydrofolate.
  Evidence for the pathway: by sequence model
Member: Serine hydroxymethyltransferase, gene glyA (Fjoh_3410), UniProt A5FEF4, EC 2.1.2.1
  (6R)-5,10-methylene-5,6,7,8-tetrahydrofolate + glycine + H2O = (6S)-5,6,7,8-tetrahydrofolate + L-serine [RHEA:15481]
  Cofactors: pyridoxal 5'-phosphate
  Location: Cytoplasm
  Evidence for the pathway: by sequence model
